L-isoleucine biosynthesis in Christiangramia forsetii (strain DSM 17595 / CGMCC 1.15422 / KT0803) (Gramella forsetii)

Class: Amino-acid biosynthesis

Sub-pathway: L-isoleucine from 2-oxobutanoate
Step 2 of 4: Ketol-acid reductoisomerase (NADP(+)), gene ilvC (GFO_2110), UniProt A0M380, EC 1.1.1.86
  (2R)-2,3-dihydroxy-3-methylbutanoate + NADP(+) = (2S)-2-acetolactate + NADPH + H(+) [RHEA:22068]
  (2R,3R)-2,3-dihydroxy-3-methylpentanoate + NADP(+) = (S)-2-ethyl-2-hydroxy-3-oxobutanoate + NADPH + H(+) [RHEA:13493]
  Cofactors: Mg(2+)
  Evidence for the pathway: by sequence model
